MNXR158336: HMR 0387

Reaction: H(+) (MNXM1) [side 1] + ADP (MNXM40333) [side 1] + 13,16,19-Docosatrienoic acid (MNXM729337) [side 2] + phosphate (MNXM9) [side 1] = ATP (MNXM3) [side 1] + 13,16,19-Docosatrienoic acid (MNXM729337) [side 1] + H2O (WATER) [side 1]
Mass and charge balanced. Transport between compartments.
Compounds:
- H(+) (MNXM1; mnx:PROTON), H, charge 1, SMILES [H+]
- ADP (MNXM40333; chebi:456216), C10H12N5O10P2, charge -3, SMILES NC1=NC=NC2=C1N=CN2[C@@H]1O[C@H](COP(=O)([O-])OP(=O)([O-])[O-])[C@@H](O)[C@H]1O
- 13,16,19-Docosatrienoic acid (MNXM729337; chebi:80549), C22H38O2, charge 0, SMILES CC/C=C/C/C=C/C/C=C/CCCCCCCCCCCC(=O)O
- phosphate (MNXM9; chebi:43474), HO4P, charge -2, SMILES [H]OP(=O)([O-])[O-]
- ATP (MNXM3; chebi:30616), C10H12N5O13P3, charge -4, SMILES NC1=NC=NC2=C1N=CN2[C@@H]1O[C@H](COP(=O)([O-])OP(=O)([O-])OP(=O)([O-])[O-])[C@@H](O)[C@H]1O
- H2O (WATER; mnx:WATER), H2O, charge 0, SMILES [H]O[H]

The same reaction in each source database:
- BiGG HMR_0387 (HMR 0387): ADP C10H12N5O10P2 [cytosol] + H+ [cytosol] + Phosphate [cytosol] + 13Z,16Z,19Z-Docosatrienoic Acid [extracellular] = ATP C10H12N5O13P3 [cytosol] + H2O H2O [cytosol] + 13Z,16Z,19Z-Docosatrienoic Acid [cytosol]
- VMH HMR_0387: Water [cytosol] + ATP [cytosol] + Docosatrienoic acid [cytosol] => h [cytosol] + ADP [cytosol] + hydrogenphosphate [cytosol] + Docosatrienoic acid [extracellular]
